MNXR203180: reaction in the MetaNetX namespace

Reaction: tRNA(Arg) (MNXM1091268) + tRNA(Asp) (MNXM1091270) + cyclo(L-arginyl-L-aspartyl) (MNXM1411714) = L-Aspartyl-tRNA(Asp) (MNXM730163) + L-Arginyl-tRNA(Arg) (MNXM741229)
Not balanced or not checked.

The same reaction in each source database:
- Rhea 80415: L-aspartyl-tRNA(Asp) + L-arginyl-tRNA(Arg) = cyclo(L-arginyl-L-aspartyl) + tRNA(Asp) + tRNA(Arg) + 2 H(+)
